# DNTTIP2-ESR1 complex

Organism: Homo sapiens
Source: CORUM
Cell line: MCF-7 cells
Purification: two hybrid; coimmunoprecipitation; gst pull down
Reference: PMID 15047147

Unlike interaction in vitro, the interaction formation of the DNTTIP2-ESR1 complex in vivo is not affected by estrogen.

Subunits (2):
- DNTTIP2 (deoxynucleotidyltransferase terminal interacting protein 2): Deoxynucleotidyltransferase terminal-interacting protein 2
- ESR1 (estrogen receptor 1): Estrogen receptor

Synonyms: ERBP-ESR1 complex
Functions: nucleus; response to estradiol; cellular response to hormone stimulus; positive regulation of DNA-templated transcription
Drugs: Using luciferase reporter gene experiments in CV-1 cells, it was shown that estradiol (E2) increases the activity of the DNTTIP2-ESR1 complex (PMID: 15047147).
